Fucoidan
KEGG compound C08253

Properties
  Formula: (C12H18O14S2)n. (C6H9O7S)n

Cross-references
  CAS: 9072-19-9
  PubChem: 10452
